Caption: (a) Peptide Bond Formation from Aminoacyl Phosphate Esters, Highlighting How the Phosphate Leaving Group (R2) Shapes Both Acyl-Transfer Reactivity and the Supramolecular Structures Formed after Reaction. Although the Covalent Product is the Same, Different Phosphate Tails Direct Distinct Assembly Pathways through Preorganization (Prior to Acyl Transfer) and Co-Assembly with the Product and (b) Parameters Affecting Reactivity: (Top) Electronic Effects and (Bottom) the Self-Assembly Propensity of the Phosphate Leaving Group (R 2) and N-Terminal Protecting Group (R1)
Paper: Tailored
Phosphate Leaving Groups Direct Pathway-Dependent
Self-Assembly. Arti Sharma, et al. J Am Chem Soc. 2026 Jan 22;148(8). PMC12964403, F1
Pathway figure: Tailored Phosphate Leaving Groups Direct Pathway-Dependent Self-Assembly
